Enzyme: spermidine disinapoyl transferase
EC 2.3.1.248
Class: Transferases > Acyltransferases > Transferring groups other than aminoacyl groups
Systematic name: sinapoyl-CoA:spermidine N-(hydroxycinnamoyl)transferase
Also called: SDT

[Reaction]
  2 sinapoyl-CoA + spermidine = 2 CoA + N1,N8-bis(sinapoyl)-spermidine

[Reactions in KEGG]
  2 Sinapoyl-CoA + Spermidine <=> 2 CoA + N1,N8-Bis(sinapoyl)spermidine (R11199)

[Substrates]
  sinapoyl-CoA; spermidine

[Products]
  CoA; N1,N8-bis(sinapoyl)-spermidine

[Comment]
  The enzyme from the plant Arabidopsis thaliana has no activity with 4-coumaroyl-CoA (cf. EC 2.3.1.249, spermidine dicoumaroyl transferase).

[Orthologs]
  spermidine disinapoyl transferase (SDT, K20239): Arabidopsis SDT

[History]
  EC 2.3.1.248 created 2015

[References]
  Luo J et al. A novel polyamine acyltransferase responsible for the accumulation of spermidine conjugates in Arabidopsis seed. Plant Cell 21:318-33 (2009) PMID:19168716
